Type: protein
Organism: Homo sapiens

Curated causal relations that act on it:
SMO (Protein smoothened) up-regulates the quantity of [this protein] by transcriptional regulation (indirect).
  Evidence (PMID 35082605; Mus musculus; Non-canonical pathway (Gli1-indipendent): SMO/AMPK): We show that GSA-10 promotes Gli2 upregulation, MBP and [this protein]/OPALIN expression via Smo/AMPactivated Protein Kinase (AMPK) signaling, and efficiently increases the number of axonal contact/ensheathment for each oligodendroglial cell.

Regulated entity: MAL
Identifier: P21145
Protein name: Myelin and lymphocyte protein